HMOX1: innate immunity interactions
Curated in InnateDB. Organism: Homo sapiens.

HMOX1 interacts with ELAVL1 (transcriptional regulation; HMOX1 rna). coimmunoprecipitation, fibroblast, lung cell line, PMID 19289500
HMOX1 interacts with HNRNPD (physical association; HMOX1 rna). coimmunoprecipitation, fibroblast, lung cell line, PMID 19289500
HMOX1 interacts with ILF3 (physical association; HMOX1 rna). coimmunoprecipitation, fibroblast, lung cell line, PMID 19289500; affinity chromatography technology, fibroblast, lung cell line, PMID 19289500
HMOX1 interacts with TIA1 (physical association; HMOX1 rna). coimmunoprecipitation, fibroblast, lung cell line, PMID 19289500
HMOX1 interacts with TIAL1 (physical association; TIAL1 rna, HMOX1 rna). coimmunoprecipitation, fibroblast, lung cell line, PMID 19289500
ZSCAN20 interacts with HMOX1 (physical association). anti tag coimmunoprecipitation, epithelial cell, embryonic kidney cell line, PMID 26186194